Pathway: gluconeogenesis
Organism: Moritella marina (Vibrio marinus)

Class: Carbohydrate biosynthesis

Member: Triosephosphate isomerase, gene tpiA, UniProt P50921, EC 5.3.1.1
  D-glyceraldehyde 3-phosphate = dihydroxyacetone phosphate [RHEA:18585] PMID:9442062
  Location: Cytoplasm
  Function: Involved in the gluconeogenesis. Catalyzes stereospecifically the conversion of dihydroxyacetone phosphate (DHAP) to D-glyceraldehyde-3-phosphate (G3P).
  Evidence for the pathway: by sequence model
